Reaction: 2 NADH + 4 ALDH <-> Enzyme-ligand complex (SABIO-RK)

Equus caballus: aldehyde dehydrogenase (NAD+) (EC 1.2.1.3), ALDH2 (P12762). Source: Increase in the stoichiometry of the functioning active sites of horse liver aldehyde dehydrogenase in the presence of magnesium ions (PMID 7469426).
  ALDH + NADH => Enzyme-ligand complex; tissue liver